OptFlux repository model iMF721: Glyoxylate and dicarboxylate metabolism
Organism: an organism that the file does not name
13 reactions and 11 genes.
The model file names no subsystems; reactions are grouped by the subsystem or pathway that their identifiers have in BiGG, VMH, KEGG or MetaCyc, so a group may be only a fragment of its pathway.

- 2 H2O2 => 2 H2O + O2 in the cytosol. hydrogen-peroxide:hydrogen-peroxide oxidoreductase (EC 1.11.1.21, 1.11.1.6), encoded by (PSHAb0205) or (PSHAa1737).
- NADP + Glycerate <=> NADPH + H+ + Tartronate semialdehyde in the cytosol. (R)-Glycerate:NADP+ oxidoreductase (EC 1.1.1.60), encoded by PSHAa1254.
- NAD + Glycerate <=> NADH + H+ + Tartronate semialdehyde in the cytosol. (R)-Glycerate:NAD+ oxidoreductase (EC 1.1.1.60), encoded by PSHAa1254.
- H2O + 2-Phosphoglycolate => Phosphate + H+ + Glycolate in the cytosol. 2-Phosphoglycolate phosphohydrolase (EC 3.1.3.18), encoded by PSHAa2709.
- NAD + Glycolate <=> NADH + Glyoxalate + H+ in the cytosol. Glycolate:NAD+ oxidoreductase (EC 1.1.1.26), encoded by PSHAa2619.
- NADP + Glycolate <=> NADPH + Glyoxalate + H+ in the cytosol. Glycolate:NADP+ oxidoreductase (EC 1.1.1.79), encoded by PSHAa2619.
- 4-Hydroxy-2-oxoglutarate <=> Pyruvate + Glyoxalate in the cytosol. 4-Hydroxy-2-oxoglutarate glyoxylate-lyase (EC 4.1.3.16), encoded by PSHAa1367.
- Isocitrate <=> Succinate + Glyoxalate in the cytosol. Isocitrate glyoxylate-lyase (EC 4.1.3.1), encoded by PSHAb0062.
- O2 + Glycolate <=> H2O2 + Glyoxalate in the cytosol. (S)-2-Hydroxy-acid:oxygen 2-oxidoreductase (EC 1.1.3.15), encoded by PSHAb0556.
- H2O + NAD + Glycolaldehyde <=> NADH + 2 H+ + Glycolate in the cytosol. glycolaldehyde:NAD+ oxidoreductase (EC 1.2.1.21), encoded by AUTOCOMPLETION.
- 2 L-Glutamate + 2 Oxidizedferredoxin <=> 2-Oxoglutarate + L-Glutamine + 2 H+ + 2 Reducedferredoxin in the cytosol. L-Glutamate:ferredoxin oxidoreductase (transaminating) (EC 1.4.7.1), encoded by PSHAa2923.
- H2O + 10-Formyltetrahydrofolate => Formate + H+ + Tetrahydrofolate in the cytosol. 10-Formyltetrahydrofolate amidohydrolase (EC 3.5.1.10), encoded by PSHAa0701.
- NAD + Formate <=> NADH + CO2 in the cytosol. Formate:NAD+ oxidoreductase (EC 1.2.1.2), encoded by AUTOCOMPLETION.